KCNJ11
Type: protein
Organism: Homo sapiens
Identifier: Q14654
Protein name: ATP-sensitive inward rectifier potassium channel 11

Curated causal relations that act on it:
phenformin (chemical) down-regulates the activity of KCNJ11 by chemical inhibition.
  Evidence (PMID 20188727; Homo sapiens): Phenformin has a direct inhibitory effect on the ATP-sensitive potassium channel  Phenformin but not metformin inhibits a number of variants of K(ATP) including the cloned equivalents of currents present in vascular and non-vascular smooth muscle (Kir6.1/SUR2B and Kir6.2/SUR2B) and pancreatic beta-cells (Kir6.2/SUR1).

CAMK2D (Calcium/calmodulin-dependent protein kinase type II subunit delta) down-regulates KCNJ11 by phosphorylation at Thr224 (MQVVRKTtSPEGEVV).
  Evidence (PMID 23223335; Homo sapiens): Results showed that activation of camkii triggered dynamin-dependent internalization of k(atp) channels. This process required phosphorylation of threonine at 180 and 224 and an intact (330)yskf(333) endocytosis motif of the k(atp) channel kir6.2 pore-forming subunit.